pyridoxal 5'-phosphate salvage II (plants)

Organisms with evidence: Homo sapiens, Escherichia coli str. K-12 substr. MG1655, Saccharomyces cerevisiae, Arabidopsis thaliana, Triticum aestivum
Source: MetaCyc

Identifier: PWY-7204
Synonyms: vitamin B6 salvage (plants)
Pathway class: Vitamin B6 Biosynthesis
Expected taxonomic range: Viridiplantae

Steps:
1. pyridoxamine 5'-phosphate + H2O => pyridoxamine + phosphate (EC 3.1.3.74; RXN-14046)
   no enzyme is linked to this step in the database
   follows step 3, 2
2. ATP + pyridoxamine => H+ + ADP + pyridoxamine 5'-phosphate (EC 2.7.1.35; PYRAMKIN-RXN)
   enzyme: pyridoxal kinase [Homo sapiens], encoded by PDXK (PRED79)
   enzyme: pyridoxamine kinase [Escherichia coli], encoded by pdxK (b2418); located in cytosol
   enzyme: pyridoxamine kinase [Saccharomyces cerevisiae], encoded by BUD16 (YEL029C)
   follows step 3
3. oxygen + H2O + pyridoxamine 5'-phosphate => ammonium + hydrogen peroxide + pyridoxal 5'-phosphate (EC 1.4.3.5; PMPOXI-RXN)
   enzyme: pyridoxamine 5'-phosphate oxidase [Escherichia coli], encoded by pdxH (b1638); cofactors: FMN; inhibited by pyridoxal 5'-phosphate (mixed), 4-deoxypyridoxine 5'-phosphate (competitive); located in cytosol
   enzyme: pyridoxamine 5'-phosphate oxidase, gene not recorded (protein pyridoxine/pyridoxamine 5'-phosphate oxidase); inhibited by Hg2+, Zn2+, Cd2+
   enzyme: pyridoxiamine 5'- phosphate oxidase [Saccharomyces cerevisiae], encoded by PDX3 (YBR035C)
   enzyme: pyridoxamine 5'-phosphate oxidase [Arabidopsis thaliana], encoded by PPOX3 (At5g49970)
   enzyme: pyridoxine-5'-phosphate oxidase [Homo sapiens], encoded by PNPO (Q9NVS9)
   follows step 1
4. pyridoxal 5'-phosphate + H2O => pyridoxal + phosphate (EC 3.1.3.74; 3.1.3.74-RXN)
   enzyme: pyridoxal phosphatase [Escherichia coli], encoded by ybhA (b0766), yigL (b3826), cof (b0446); cofactors: Mg2+; located in cytosol
   enzyme: pyridoxal phosphate phosphatase [Homo sapiens], encoded by PHOSPHO2 (Q8TCD6); cofactors: Mg2+
   enzyme: pyridoxal 5'-phosphate phosphatase [Escherichia coli], encoded by phoA (b0383); located in periplasm (sensu Gram-negative Bacteria)
   follows step 5, 9
5. pyridoxal + ATP => pyridoxal 5'-phosphate + H+ + ADP (EC 2.7.1.35; PYRIDOXKIN-RXN)
   enzyme: pyridoxal kinase [Triticum aestivum], encoded by PdxK (Q69G22)
   enzyme: pyridoxal kinase [Saccharomyces cerevisiae], encoded by BUD16 (YEL029C)
   enzyme: pyridoxal kinase, gene not recorded (protein pyridoxal kinase subunit); activated by Zn2+
   enzyme: pyridoxal kinase [Escherichia coli], encoded by pdxY (b1636), pdxK (b2418); located in cytosol
   enzyme: pyridoxal kinase [Homo sapiens], encoded by PDXK (PRED79)
   enzyme: pyridoxal kinase [Arabidopsis thaliana], encoded by PK
   follows step 6, 9
6. H+ + NADPH + pyridoxal <=> NADP+ + pyridoxine (EC 1.1.1.65; PYRIDOXINE-4-DEHYDROGENASE-RXN)
   enzyme: pyridoxine 4-dehydrogenase/pyridoxal reductase [Saccharomyces cerevisiae], encoded by YPR127W
   enzyme: pyridoxal reductase [Arabidopsis thaliana], encoded by PLR1 (At5g53580)
   enzyme: pyridoxine 4-dehydrogenase [Escherichia coli], encoded by pdxI (b1406); located in cytosol
   follows step 9
7. pyridoxine 5'-phosphate + H2O => pyridoxine + phosphate (EC 3.1.3.74; RXN-14181)
   enzyme: pyridoxine-5'-phosphate phosphatase [Escherichia coli], encoded by phoA (b0383); located in periplasm (sensu Gram-negative Bacteria)
   follows step 8
8. ATP + pyridoxine => H+ + ADP + pyridoxine 5'-phosphate (EC 2.7.1.35; PNKIN-RXN)
   enzyme: pyridoxal kinase [Escherichia coli], encoded by pdxK (b2418); cofactors: Mg2+, K+; inhibited by pyridoxal 5'-phosphate, AMP (competitive), pyridoxal, 5-deoxypyridoxal (competitive); located in cytosol
   enzyme: pyridoxal kinase [Homo sapiens], encoded by PDXK (PRED79)
   enzyme: pyridoxine kinase [Escherichia coli], encoded by pdxK (b2418); cofactors: Mg2+; located in cytosol
   enzyme: pyridoxine kinase [Saccharomyces cerevisiae], encoded by BUD16 (YEL029C)
   follows step 9, 6
9. oxygen + pyridoxine 5'-phosphate => hydrogen peroxide + pyridoxal 5'-phosphate (EC 1.4.3.5; PNPOXI-RXN)
   enzyme: pyridoxine 5'-phosphate oxidase [Saccharomyces cerevisiae], encoded by PDX3 (YBR035C); cofactors: FMN
   enzyme: pyridoxine 5'-phosphate oxidase [Escherichia coli], encoded by pdxH (b1638); cofactors: FMN; inhibited by pyridoxal 5'-phosphate (mixed), 4-deoxypyridoxine 5'-phosphate (competitive); located in cytosol
   enzyme: pyridoxine 5'-phosphate oxidase [Arabidopsis thaliana], encoded by PPOX3 (At5g49970)
   enzyme: pyridoxine 5'-phosphate oxidase II, gene not recorded (protein pyridoxine/pyridoxamine 5'-phosphate oxidase); inhibited by Zn2+, Hg2+, Cd2+
   enzyme: pyridoxine-5'-phosphate oxidase [Homo sapiens], encoded by PNPO (Q9NVS9)
   enzyme: pyridoxine 5'-phosphate oxidase I, gene not recorded
   follows step 6, 5

Genes (18): PDXK, pdxK, BUD16, pdxH, PDX3, PPOX3, PNPO, ybhA, PHOSPHO2, phoA, yigL, cof, PdxK, pdxY, PK, YPR127W, PLR1, pdxI
